sulfoacetaldehyde degradation IV (MetaCyc pathway; reactions matched in BKMS-react)

1. isethionate = acetaldehyde + sulfite
   enzyme: isethionate sulfite-lyase (EC 4.4.1.38)
   note: natural substrates
   ids: MetaCyc RXN-20702; BRENDA BR53305
2. isethionate + NAD+ = 2-sulfoacetaldehyde + NADH + H+
   enzyme: sulfoacetaldehyde reductase (NADH) (EC 1.1.1.433)
   note: natural substrates
   ids: MetaCyc RXN-20701; BRENDA BR53439
3. acetaldehyde + CoA + NAD+ = acetyl-CoA + NADH + H+
   enzyme: acetaldehyde dehydrogenase (acetylating) (EC 1.2.1.10) [Escherichia coli K-12 mhpF, adhE, eutE]; hexadecanal dehydrogenase (acylating) (EC 1.2.1.42); butanal dehydrogenase (EC 1.2.1.57); propanal dehydrogenase (CoA-propanoylating) (EC 1.2.1.87)
   note: natural substrates
   ids: KEGG R00228; MetaCyc ACETALD-DEHYDROG-RXN; SABIO-RK 163; BRENDA BR36771
Gene names in square brackets are Swiss-Prot proteins with that EC number.